ACO1 (Homo sapiens): relations recorded in HumanCyc
Pathway Commons derived these pairs by rule from the database's reactions. Any PMIDs belong to those reactions, and may not test the pair.

ACO1 catalyses a step that precedes the step catalysed by IDH1 [PMID 1946430, 2172968, 8041788, 8087205, 9866202, 10419470 and 8 more]; IDH2 [PMID 11969, 2172968, 8087205, 8187868, 9866202, 12234803 and 1 more].